Candidate Homo sapiens genes, from OCR of the figure and alias matching: KCNJ11, CUX1, DCHS2

Caption: The chromatids are shown as double-stranded molecules with arrows at the 3’ ends. The broken chromatid is colored blue and the intact template chromatid is red. Dotted lines indicate newly-synthesized DNA. Regions of heteroduplex DNA (hetDNA) are outlined by black boxes. All pathways are initiated by invasion of one processed broken end into the unbroken chromatid, forming a D-loop. (A) One-ended Synthesis-dependent strand annealing (SDSA). Following DNA synthesis primed by the invading 3’ end, the invading end dissociates from the intact molecule, and re-anneals with the second broken end. The net result is an NCO event with hetDNA extending uni-directionally from the break. (B) Two-ended SDSA. In this mechanism, following DNA synthesis from the invading end, the other broken end pairs with the D-loop and initiates DNA synthesis. Before ligation to generate a dHJ intermediate, the invading end disengages from the template and re-pairs with the other broken end. The net result is a single chromatid with a bi-directional heteroduplex that has a strand switch at the site of the initiating DSB. (C) Double Holliday junction (dHJ) intermediate. Following DNA synthesis from one invading end, the second broken end pairs with the D-loop (second-end capture). This intermediate can be dissolved by migrating the two junctions inwards, followed by decatenation; this pathway results in a NCO with a bi-directional heteroduplex, identical to the product of the two-ended SDSA mechanism. Alternatively, it can also be resolved by cutting the junctions symmetrically to generate NCOs (cuts at arrows marked 1, 2, 3, and 4 or 5, 6, 7, and 8), or asymmetrically (cuts at arrows marked 2, 4, 5, and 6 or 1, 3, 7 and 8) to generate COs. For both types of resolution, the heteroduplexes are located on different chromatids, flanking the DSB site, and pointing in opposite directions. Note that cuts at positions 1, 3, 7, and eight reflect nick-directed resolution of the junctions. (D) Break-induced replication (BIR). In this pathway, one broken end invades the intact template and copies DNA sequences by conservative replication to the end of the template. The other broken end is lost. Except for the initial strand invasion, heteroduplex intermediates are not relevant to this pathway.DOI: http://dx.doi.org/10.7554/eLife.28069.002
Paper: High-resolution mapping of heteroduplex DNA formed during UV-induced and spontaneous mitotic recombination events in yeast. Yi Yin, et al. eLife. 2017;6:e28069. PMC5531827, Figure 1
Pathway figure: The DSBR repair pathways
